MicroRNA-27a promotes renal tubulointerstitial fibrosis via suppressing PPARG pathway in diabetic nephropathy
MicroRNA-27a promotes renal tubulointerstitial fibrosis via suppressing PPARγ pathway in diabetic nephropathy. Xiaoyan Hou, et al. Oncotarget. 2016 Jul 26;7(30):47760-47776. PMC5216977, F8

MiR-27a inhibits PPARγ and aggravates tubulointerstitial fibrosis and progression of DN through activating TGF-β1/Smad3 signaling pathway and promoting the expression of CTGF, Fibronectin, and Collagen I.

Text mining of the figure suggests these Homo sapiens genes: SMAD3, TGFB2, TGFB3, TGFB1
